Pathway figure: Current knowledge and challenges associated with targeted delivery of neurotrophic factors into the central nervous system: focus on available approaches
Paper: Current knowledge and challenges associated with targeted delivery of neurotrophic factors into the central nervous system: focus on available approaches. Gozal Bahlakeh, et al. Cell Biosci. 2021;11:181. PMC8507154, F2
Candidate Homo sapiens genes, from OCR of the figure and alias matching: FYN, GDNF, GFRA1, RET, SRC
Candidate Mus musculus genes, from OCR of the figure and alias matching: Fyn, Gdnf, Gfra1, Ret, Src, ras

Caption: GDNF/RET signaling pathway. The GDNF/GFRα1 complex triggers the intracellular signaling pathway through phosphorylation of the RET tyrosine kinase receptor. The RET in turn activates Src family tyrosine kinase. The activation of Src triggers the Raf/Ras/MAPK cascade leading to proliferation, differentiation, and neuritogenesis. The Raf/Ras/ERK/CREB pathway in collaboration with PI3K/AKT axis induces cell survival in the brain context. In the GDNF/NCAM pathway, the GDNF/GFRα1 complex recruits the NCAM which in subset activates the Fyn/FAK complex. These changes contribute to axonal expansion
